Candidate Homo sapiens genes, from OCR of the figure and alias matching: HPSE, NFKB1, NFKB2, REL, RELA, RELB

Caption: Heparan Sulfate expression increases during the initial stage of viral infection to enhance viral attachment to cells. Virus inside of cell induces activation of cathepsin L in lysosome and promotes upregulation of heparanase expression through the NF-kB signaling pathway. Heparanase protein is activated by Cathepsin L and is translocated to the cell surface for the removal of heparan sulfate to facilitate viral release. HPSE, heparanase gene; NF-kB, nuclear factor kappa beta. (Created in Biorender.com).
Paper: Cathepsin L in COVID-19: From Pharmacological Evidences to Genetics. Caio P. Gomes, et al. Front Cell Infect Microbiol. 2020;10:589505. PMC7753008, F2
Pathway figure: Heparan Sulfate expression increases during the initial stage of viral infection to enhance viral attachment to cells
